# Pathways of neurodegeneration - multiple diseases (part 2 of 2)
KEGG reference pathway map05022

Orthologs on the map
* NADH dehydrogenase (ubiquinone) 1 alpha subcomplex subunit 5 (NDUFA5, K03949): human NDUFA5
* NADH dehydrogenase (ubiquinone) 1 alpha subcomplex subunit 6 (NDUFA6, K03950): human NDUFA6
* NADH dehydrogenase (ubiquinone) 1 alpha subcomplex subunit 7 (NDUFA7, K03951): human NDUFA7
* NADH dehydrogenase (ubiquinone) 1 alpha subcomplex subunit 8 (NDUFA8, K03952): human NDUFA8
* NADH dehydrogenase (ubiquinone) 1 alpha subcomplex subunit 9 (NDUFA9, K03953): human NDUFA9
* NADH dehydrogenase (ubiquinone) 1 alpha subcomplex subunit 10 (NDUFA10, K03954): human NDUFA10
* NADH dehydrogenase (ubiquinone) 1 alpha/beta subcomplex 1, acyl-carrier protein (NDUFAB1, K03955): human NDUFAB1; budding yeast ACP1
* NADH dehydrogenase (ubiquinone) 1 alpha subcomplex subunit 11 (NDUFA11, K03956): human NDUFA11
* NADH dehydrogenase (ubiquinone) 1 beta subcomplex subunit 1 (NDUFB1, K03957): human NDUFB1
* NADH dehydrogenase (ubiquinone) 1 beta subcomplex subunit 2 (NDUFB2, K03958): human NDUFB2
* NADH dehydrogenase (ubiquinone) 1 beta subcomplex subunit 3 (NDUFB3, K03959): human NDUFB3
* NADH dehydrogenase (ubiquinone) 1 beta subcomplex subunit 4 (NDUFB4, K03960): human NDUFB4
* NADH dehydrogenase (ubiquinone) 1 beta subcomplex subunit 5 (NDUFB5, K03961): human NDUFB5
* NADH dehydrogenase (ubiquinone) 1 beta subcomplex subunit 6 (NDUFB6, K03962): human NDUFB6
* NADH dehydrogenase (ubiquinone) 1 beta subcomplex subunit 7 (NDUFB7, K03963): human NDUFB7
* NADH dehydrogenase (ubiquinone) 1 beta subcomplex subunit 8 (NDUFB8, K03964): human NDUFB8
* NADH dehydrogenase (ubiquinone) 1 beta subcomplex subunit 9 (NDUFB9, K03965): human NDUFB9
* NADH dehydrogenase (ubiquinone) 1 beta subcomplex subunit 10 (NDUFB10, K03966): human NDUFB10
* NADH dehydrogenase (ubiquinone) 1 subunit C1 (NDUFC1, K03967): human NDUFC1
* NADH dehydrogenase (ubiquinone) 1 subunit C2 (NDUFC2, K03968): human NDUFC2-KCTD14, NDUFC2
* muscarinic acetylcholine receptor M1 (CHRM1, K04129): human CHRM1
* muscarinic acetylcholine receptor M3 (CHRM3, K04131): human CHRM3
* muscarinic acetylcholine receptor M5 (CHRM5, K04133): human CHRM5
* prosaposin receptor (GPR37, K04243): human GPR37
* serine/threonine-protein phosphatase 2B catalytic subunit (PPP3C, CNA, K04348) [EC 3.1.3.16]: human PPP3CA, PPP3CB, PPP3CC; budding yeast CNA1, CMP2
* brain-derived neurotrophic factor (BDNF, K04355): human BDNF
* B-Raf proto-oncogene serine/threonine-protein kinase (BRAF, K04365) [EC 2.7.11.1]: human BRAF
* RAF proto-oncogene serine/threonine-protein kinase (RAF1, K04366) [EC 2.7.11.1]: human RAF1
* mitogen-activated protein kinase kinase 1 (MAP2K1, MEK1, K04368) [EC 2.7.12.2]: human MAP2K1
* mitogen-activated protein kinase kinase 2 (MAP2K2, MEK2, K04369) [EC 2.7.12.2]: human MAP2K2
* mitogen-activated protein kinase 1/3 (ERK, MAPK1_3, K04371) [EC 2.7.11.24]: human MAPK1, MAPK3; budding yeast FUS3, KSS1
* cyclic AMP-dependent transcription factor ATF-4 (ATF4, CREB2, K04374): human ATF4
* microtubule-associated protein tau (MAPT, TAU, K04380): human MAPT
* interleukin 1 alpha (IL1A, K04383): human IL1A
* axin 2 (AXIN2, K04385): human AXIN2
* tumor necrosis factor ligand superfamily member 6 (TNFSF6, FASL, K04389): human FASLG
* tumor necrosis factor receptor superfamily member 6 (TNFRSF6, FAS, K04390): human FAS
* Ras-related C3 botulinum toxin substrate 1 (RAC1, K04392): human RAC1
* caspase 7 (CASP7, K04397) [EC 3.4.22.60]: human CASP7
* caspase 8 (CASP8, K04398) [EC 3.4.22.61]: human CASP8
* caspase 9 (CASP9, K04399) [EC 3.4.22.62]: human CASP9
* mitogen-activated protein kinase kinase kinase 10 (MAP3K10, MLK2, K04418) [EC 2.7.11.25]: human MAP3K10
* mitogen-activated protein kinase kinase kinase 5 (MAP3K5, ASK1, K04426) [EC 2.7.11.25]: human MAP3K5
* mitogen-activated protein kinase kinase 7 (MAP2K7, MKK7, K04431) [EC 2.7.12.2]: human MAP2K7
* mitogen-activated protein kinase kinase 3 (MAP2K3, MKK3, K04432) [EC 2.7.12.2]: human MAP2K3
* mitogen-activated protein kinase kinase 6 (MAP2K6, MKK6, K04433) [EC 2.7.12.2]: human MAP2K6
* mitogen-activated protein kinase 8/9/10 (c-Jun N-terminal kinase) (JNK, K04440) [EC 2.7.11.24]: human MAPK8, MAPK9, MAPK10
* p38 MAP kinase (P38, K04441) [EC 2.7.11.24]: human MAPK14, MAPK11, MAPK13, MAPK12; budding yeast HOG1
* DNA damage-inducible transcript 3 (DDIT3, CHOP, K04452): human DDIT3
* presenilin 1 (PSEN1, PS1, K04505) [EC 3.4.23.-]: human PSEN1
* calcium/calmodulin-dependent protein kinase (CaM kinase) II (CAMK2, K04515) [EC 2.7.11.17]: human CAMK2A, CAMK2B, CAMK2D, CAMK2G
* interleukin 1 beta (IL1B, K04519): human IL1B
* amyloid beta A4 protein (APP, K04520): human APP
* presenilin 2 (PSEN2, PS2, K04522) [EC 3.4.23.-]: human PSEN2
* alpha-synuclein (SNCA, K04528): human SNCA
* huntingtin (HD, K04533): human HTT
* ubiquitin-conjugating enzyme E2 L3 (UBE2L3, UBCH7, K04552) [EC 2.3.2.23]: human UBE2L3
* ubiquitin/ISG15-conjugating enzyme E2 L6 (UBE2L6, UBCH8, K04553) [EC 2.3.2.23]: human UBE2L6
* ubiquitin-conjugating enzyme E2 J2 (UBE2J2, NCUBE2, K04554) [EC 2.3.2.23]: human UBE2J2; budding yeast UBC6
* ubiquitin-conjugating enzyme E2 G2 (UBE2G2, UBC7, K04555) [EC 2.3.2.23]: human UBE2G2; budding yeast UBC7
* parkin (PARK2, K04556) [EC 2.3.2.31]: human PRKN
* septin 5 (SEPT5, PNUTL1, K04557): human SEPTIN5
* synphilin-1 (SNCAIP, K04558): human SNCAIP
* huntingtin interacting protein 1 (HIP1, K04559): human HIP1
* syntaxin 1A (STX1A, K04560): human STX1A
* superoxide dismutase, Cu-Zn family (SOD1, K04565) [EC 1.15.1.1]: human SOD1; budding yeast SOD1; E. coli sodC
* copper chaperone for superoxide dismutase (CCS, K04569): human CCS; budding yeast CCS1
* Bcl-2-like 1 (apoptosis regulator Bcl-X) (BCL2L1, bcl-xL, K04570): human BCL2L1
* neurofilament light polypeptide (NEFL, NF-L, K04572): human NEFL
* neurofilament medium polypeptide (neurofilament 3) (NEF3, NF-M, K04573): human NEFM
* neurofilament heavy polypeptide (NEFH, NF-H, K04574): human NEFH
* amyotrophic lateral sclerosis 2 protein (ALS2, K04575): human ALS2
* metabotropic glutamate receptor 1 (GRM1, K04603): human GRM1
* metabotropic glutamate receptor 5 (GRM5, K04604): human GRM5
* guanine nucleotide-binding protein G(q) subunit alpha (GNAQ, K04634): human GNAQ
* intraflagellar transport protein 57 (IFT57, HIPPI, K04638): human IFT57
* huntingtin-associated protein 1 (HAP1, K04647): human HAP1
* dynactin 1 (DCTN1, K04648): human DCTN1; budding yeast NIP100
* frizzled (FZDN, fz3, K04690)
* BH3 interacting domain death agonist (BID, K04726): human BID
* transcription factor p65 (RELA, K04735): human RELA
* caspase 12 (CASP12, K04741) [EC 3.4.22.-]: human CASP12
* nicotinic acetylcholine receptor alpha-7 (CHRNA7, K04809): human CHRNA7, CHRFAM7A
* voltage-dependent calcium channel N type alpha-1B (CACNA1B, CAV2.2, K04849): human CACNA1B
* voltage-dependent calcium channel L type alpha-1C (CACNA1C, CAV1.2, K04850): human CACNA1C
* voltage-dependent calcium channel L type alpha-1D (CACNA1D, CAV1.3, K04851): human CACNA1D
* voltage-dependent calcium channel L type alpha-1F (CACNA1F, CAV1.4, K04853): human CACNA1F
* voltage-dependent calcium channel L type alpha-1S (CACNA1S, CAV1.1, K04857): human CACNA1S
* inositol 1,4,5-triphosphate receptor type 1 (ITPR1, K04958): human ITPR1
* inositol 1,4,5-triphosphate receptor type 2 (ITPR2, K04959): human ITPR2
* inositol 1,4,5-triphosphate receptor type 3 (ITPR3, K04960): human ITPR3
* ryanodine receptor 1 (RYR1, K04961): human RYR1
* ryanodine receptor 2 (RYR2, K04962): human RYR2
* ryanodine receptor 3 (RYR3, K04963): human RYR3
* transient receptor potential cation channel subfamily C member 3 (TRPC3, K04966): human TRPC3
* solute carrier family 6 (neurotransmitter transporter, dopamine) member 3 (SLC6A3, DAT, K05036): human SLC6A3
* tumor necrosis factor receptor superfamily member 1B (TNFRSF1B, TNFR2, K05141): human TNFRSF1B
* glutamate receptor 1 (GRIA1, K05197): human GRIA1
* glutamate receptor 2 (GRIA2, K05198): human GRIA2
* glutamate receptor 3 (GRIA3, K05199): human GRIA3
* glutamate receptor 4 (GRIA4, K05200): human GRIA4
* glutamate receptor ionotropic, NMDA 1 (GRIN1, K05208): human GRIN1
* glutamate receptor ionotropic, NMDA 2A (GRIN2A, K05209): human GRIN2A
* glutamate receptor ionotropic, NMDA 2B (GRIN2B, K05210): human GRIN2B
* glutamate receptor ionotropic, NMDA 2C (GRIN2C, K05211): human GRIN2C
* glutamate receptor ionotropic, NMDA 2D (GRIN2D, K05212): human GRIN2D
* interleukin 6 (IL6, K05405): human IL6
* TANK-binding kinase 1 (TBK1, K05410) [EC 2.7.11.10]: human TBK1
* macrophage colony-stimulating factor 1 (CSF1, MCSF, K05453): human CSF1
* ubiquitin carboxyl-terminal hydrolase L1 (UCHL1, K05611) [EC 3.4.19.12]: human UCHL1
* prion protein (PRNP, PrP, K05634): human PRNP
* protein DJ-1 (PARK7, K05687) [EC 3.5.1.124]: human PARK7
* PTEN induced putative kinase 1 (PINK1, K05688) [EC 2.7.11.1]: human PINK1
* P-type Ca2+ transporter type 2A (ATP2A, K05853) [EC 7.2.2.10]: human ATP2A1, ATP2A2, ATP2A3
* phosphatidylinositol phospholipase C, beta (PLCB, K05858) [EC 3.1.4.11]: human PLCB1, PLCB2, PLCB3, PLCB4
* voltage-dependent anion channel protein 1 (VDAC1, K05862): human VDAC1
* solute carrier family 25 (mitochondrial adenine nucleotide translocator), member 4/5/6/31 (SLC25A4S, ANT, K05863): human SLC25A4, SLC25A5, SLC25A6, SLC25A31; budding yeast PET9, AAC3, AAC1
* peptidyl-prolyl isomerase D (PPID, CYPD, K05864) [EC 5.2.1.8]: human PPID; budding yeast CPR7, CPR6
* mitofusin 2 (MFN2, FZO1, K06030) [EC 3.6.5.-]: human MFN2; budding yeast FZO1
* serine/threonine-protein phosphatase 2B regulatory subunit (PPP3R, CNB, K06268): human CHP1, PPP3R1, PPP3R2, CHP2; budding yeast CNB1
* 26S proteasome regulatory subunit N13 (RPN13, K06691): human ADRM1; budding yeast RPN13
* 26S proteasome regulatory subunit N4 (PSMD9, RPN4, K06693): human PSMD9; budding yeast NAS2
* serine/threonine-protein kinase mTOR (MTOR, FRAP, K07203) [EC 2.7.11.1]: human MTOR; budding yeast TOR1, TOR2
* tubulin alpha (TUBA, K07374): human TUBA1B, TUBA3E, TUBA3D, TUBA8, TUBA4A, TUBA3C, TUBA1A, TUBAL3, TUBA4B, TUBA1C; budding yeast TUB1, TUB3
* tubulin beta (TUBB, K07375): human TUBB3, TUBB4A, TUBB4B, 124908013, 124908015, 124908041, TUBB, TUBB8B, TUBB8, TUBB2B, TUBB2A, TUBB1, TUBB6; budding yeast TUB2
* peripherin (PRPH, K07607): human PRPH
* GTPase KRas (KRAS, KRAS2, K07827): human KRAS; budding yeast RAS2, RAS1
* GTPase NRas (NRAS, K07828): human NRAS
* Ras-related protein Rab-1A (RAB1A, K07874): human RAB1A; budding yeast YPT1
* Ras-related protein Rab-5A (RAB5A, K07887): human RAB5A
* Ras-related protein Rab-8A (RAB8A, MEL, K07901): human RAB8A; budding yeast SEC4
* Ras-related protein Rab-39B (RAB39B, K07925): human RAB39B
* NADPH oxidase 1 (NOX1, MOX1, K08008): human CYBB, NOX1, NOX3
* serine/threonine-protein kinase ULK2 (ULK2, ATG1, K08269) [EC 2.7.11.1]: human ULK3, ULK1, ULK2; budding yeast ATG1
* autophagy-related protein 13 (ATG13, K08331): human ATG13; budding yeast ATG13
* phosphoinositide-3-kinase, regulatory subunit 4 (PIK3R4, VPS15, K08333) [EC 2.7.11.1]: human PIK3R4; budding yeast VPS15
* beclin (BECN, VPS30, K08334): human BECN2, BECN1; budding yeast VPS30
* HtrA serine peptidase 2 (HTRA2, PRSS25, K08669) [EC 3.4.21.108]: human HTRA2
* 3-hydroxyacyl-CoA dehydrogenase / 3-hydroxy-2-methylbutyryl-CoA dehydrogenase (HSD17B10, K08683) [EC 1.1.1.35, 1.1.1.178]: human HSD17B10
* cytochrome c (CYC, K08738): human CYCS; budding yeast CYC7, CYC1
* ubiquitin B/C (UBB_C, K08770): human UBB, UBC; budding yeast UBI4
* leucine-rich repeat kinase 2 (LRRK2, K08844) [EC 2.7.11.1]: human LRRK2
* A-Raf proto-oncogene serine/threonine-protein kinase (ARAF, ARAF1, K08845) [EC 2.7.11.1]: human ARAF
* serine/threonine-protein kinase/endoribonuclease IRE1 (ERN1, K08852) [EC 2.7.11.1, 3.1.26.-]: human ERN1; budding yeast IRE1
* eukaryotic translation initiation factor 2-alpha kinase 3 (EIF2AK3, PERK, K08860) [EC 2.7.11.1]: human EIF2AK3
* casein kinase 1, alpha (CSNK1A, K08957) [EC 2.7.11.1]: human CSNK1A1L, CSNK1A1
* casein kinase 1, epsilon (CSNK1E, K08960) [EC 2.7.11.1]: human TPTEP2-CSNK1E, CSNK1E
* X box-binding protein 1 (XBP1, K09027): human XBP1
* cyclic AMP-dependent transcription factor ATF-6 alpha (ATF6A, K09054): human ATF6
* TNF receptor-associated protein 1 (TRAP1, HSP75, K09488): human TRAP1
* endoplasmic reticulum chaperone BiP (HSPA5, BIP, K09490) [EC 5.6.1.10]: human HSPA5; budding yeast KAR2
* peptidyl-prolyl isomerase F (cyclophilin D) (PPIF, K09565) [EC 5.2.1.8]: human PPIF
* kinesin family member 5 (plus-end-directed kinesin ATPase) (KIF5, K10396) [EC 5.6.1.3]: human KIF5A, KIF5B, KIF5C; budding yeast SMY1
* kinesin light chain (KLC, K10407): human KLC3, KLC1, KLC2, KLC4
* dynein axonemal heavy chain (DNAH, K10408): human DNAH14, DNAH2, DNAH5, DNAH6, DNAH8, DNAH9, DNAH10, DNAH12, DNAH1, DNAH3, DNAH7, DNAH17, DNAH11
* dynein axonemal intermediate chain 1 (DNAI1, K10409): human DNAI1
* dynein axonemal light intermediate chain 1 (DNALI, K10410): human DNALI1
* dynein axonemal light chain 1 (DNAL1, K10411): human DNAL1
* dynein axonemal light chain 4 (DNAL4, K10412): human DNAL4
* dynactin 2 (DCTN2, K10424): human DCTN2
* dynactin 3 (DCTN3, K10425): human DCTN3
* dynactin 4 (DCTN4, K10426): human DCTN4
* dynactin 5 (DCTN5, K10427): human DCTN5
* dynactin 6 (DCTN6, K10428): human DCTN6
* microtubule-associated protein 1 light chain (MAP1LC, K10435): human MAP1LC3BP1, MAP1LC3C, MAP1LC3B2, MAP1LC3B, MAP1LC3A
* ubiquitin-conjugating enzyme E2 G1 (UBE2G1, UBC7, K10575) [EC 2.3.2.23]: human UBE2G1
* ubiquitin-conjugating enzyme E2 J1 (UBE2J1, NCUBE1, K10578) [EC 2.3.2.23]: human UBE2J1
* ubiquitin-activating enzyme E1-like (UBE1L, UBA7, K10698) [EC 6.2.1.45]: human UBA7
* vesicle-associated membrane protein-associated protein B (VAPB, ALS8, K10707): human VAPB
* 26 proteasome complex subunit DSS1 (SHFM1, DSS1, K10881): human SEM1; budding yeast SEM1
* dynein axonemal intermediate chain 2 (DNAI2, K11143): human DNAI2
* NADH dehydrogenase (ubiquinone) 1 beta subcomplex subunit 11 (NDUFB11, K11351): human NDUFB11
* NADH dehydrogenase (ubiquinone) 1 alpha subcomplex subunit 12 (NDUFA12, K11352): human NDUFA12
* NADH dehydrogenase (ubiquinone) 1 alpha subcomplex subunit 13 (NDUFA13, K11353): human NDUFA13
* mitochondrial import receptor subunit TOM40 (TOM40, K11518): human TOMM40, TOMM40L; budding yeast TOM40
* Derlin-1 (DERL1, K11519): human DERL1
* cyclin-dependent kinase 5 activator 1 (CDK5R1, K11716): human CDK5R1
* discs large protein 4 (DLG4, PSD95, K11828): human DLG4
* ataxin-3 (ATXN3, MJD, K11863) [EC 3.4.22.-]: human ATXN3, ATXN3L
* prostaglandin-endoperoxide synthase 2 (PTGS2, COX2, K11987) [EC 1.14.99.1]: human PTGS2
* charged multivesicular body protein 2B (CHMP2B, K12192): human CHMP2B
* TRAF family member-associated NF-kappa-B activator (TANK, K12650): human TANK
* RNA-binding protein FUS (TLS, FUS, K13098): human FUS
* nitric-oxide synthase, brain (NOS1, K13240) [EC 1.14.13.39]: human NOS1
* nitric-oxide synthase, inducible (NOS2, K13241) [EC 1.14.13.39]: human NOS2
* transitional endoplasmic reticulum ATPase (VCP, CDC48, K13525): human VCP; budding yeast CDC48
* Bcl-2 homologous antagonist/killer (BAK, BAK1, K14021): human BAK1
* sequestosome 1 (SQSTM1, K14381): human SQSTM1
* voltage-dependent anion channel protein 2 (VDAC2, K15040): human VDAC2; budding yeast POR2, POR1
* voltage-dependent anion channel protein 3 (VDAC3, K15041): human VDAC3
* proenkephalin B (prodynorphin) (PDYN, PENKB, K15840): human PDYN
* centractin (ACTR1, ARP1, K16575): human ACTR1B, ACTR1A; budding yeast ARP1
* actin-related protein 10 (ACTR10, ARP11, K16576): human ACTR10
* RB1-inducible coiled-coil protein 1 (RB1CC1, K17589): human RB1CC1
* zinc finger FYVE domain-containing protein 1 (ZFYVE1, K17603): human ZFYVE1
* beclin 1-associated autophagy-related key regulator (ATG14L, ATG14, K17889): human ATG14
* autophagy-related protein 2 (ATG2, K17906): human ATG2A, ATG2B; budding yeast ATG2
* autophagy-related protein 18 (WIPI1_2, ATG18, K17908): human WIPI2, WIPI1; budding yeast ATG18, ATG21
* activating molecule in BECN1-regulated autophagy protein 1 (AMBRA1, K17985): human AMBRA1
* spatacsin (SPG11, K19026): human SPG11
* classical protein kinase C beta type (PRKCB, K19662) [EC 2.7.11.13]: human PRKCB
* classical protein kinase C gamma type (PRKCG, K19663) [EC 2.7.11.13]: human PRKCG
* receptor for advanced glycosylation end products (AGER, RAGE, K19722): human AGER
* autophagy-related protein 101 (ATG101, K19730): human ATG101
* optineurin (OPTN, FIP2, K19946): human OPTN
* sigma non-opioid intracellular receptor (SIGMAR1, K20719): human SIGMAR1
* calcium uniporter protein, mitochondrial (MCU, K20858): human MCU
* nuclear receptor-binding factor 2 (NRBF2, K21246): human NRBF2
* mitofusin 1 (MFN1, K21356) [EC 3.6.5.-]: human MFN1
* serine/threonine-protein kinase ULK1 (ULK1, K21357) [EC 2.7.11.1]: human ULK1
* NADPH oxidase 2 (CYBB, NOX2, K21421) [EC 1.-.-.-]: human CYBB
* NADPH oxidase 4 (NOX4, RENOX, K21423) [EC 1.6.3.-]: human NOX4
* phosphatidylinositol 3,5-bisphosphate 5-phosphatase (FIG4, K22913) [EC 3.1.3.-]: human FIG4; budding yeast FIG4
* TAR DNA-binding protein 43 (TARDBP, TDP43, K23600): human TARDBP
* guanine nucleotide exchange protein C9orf72 (C9ORF72, K23609): human C9orf72
* WD repeat-containing protein 41 (WDR41, K23610): human WDR41
* guanine nucleotide exchange protein SMCR8 (SMCR8, K23611): human SMCR8
* ataxin-1 (ATXN1, K23616): human ATXN1L, ATXN1
* ataxin-2 (ATXN2, K23625): human ATXN2L, ATXN2
* spectrin beta, non-erythrocytic 2 (SPTBN2, K23932): human SPTBN2

Compounds
* H2O (C00001)
* ATP (C00002)
* ADP (C00008)
* Orthophosphate (C00009)
* Peptide (C00012)
* Diphosphate (C00013)
* Protein (C00017)
* AMP (C00020)
* L-Glutamate (C00025)
* Hydrogen peroxide (C00027)
* L-Arginine (C00062)
* Copper (C00070)
* Calcium cation (C00076)
* Diacylglycerol (C00165)
* Nitric oxide (C00533)
* Superoxide (C00704)
* D-myo-Inositol 1,4,5-trisphosphate (C01245)
* Sodium cation (C01330)
* Acetylcholine (C01996)
* 1-Phosphatidyl-1D-myo-inositol 3-phosphate (C04549)
* 1-Methyl-4-phenyl-1,2,3,6-tetrahydropyridine (C04599)
* Rotenone (C07593)
* 1-Methyl-4-phenylpyridinium (C11310)
* Maneb (C15231)
* Amyloid beta protein 40 (C16514)
* Amyloid beta protein 42 (C16515)
* Hydroxyl radical (C16844)
* Peroxynitrite (C16845)
* [Protein]-N(epsilon)-(carboxymethyl)lysine (C21011)
* [Protein]-N(epsilon)-(carboxyethyl)lysine (C21012)
* [Protein]-pyrraline (C21013)
* [Protein]-pentosidine (C21014)

Related pathways
* Oxidative phosphorylation (map00190)
* Proteasome (map03050)
* Calcium signaling pathway (map04020)
* Ubiquitin mediated proteolysis (map04120)
* Mitophagy - animal (map04137)
* Autophagy - animal (map04140)
* Protein processing in endoplasmic reticulum (map04141)
* Lysosome (map04142)
* Apoptosis (map04210)
* Wnt signaling pathway (map04310)
* Glutamatergic synapse (map04724)
* AGE-RAGE signaling pathway in diabetic complications (map04933)

References
* Gan L et al. Converging pathways in neurodegeneration, from genetics to mechanisms. Nat Neurosci 21:1300-1309 (2018) doi:10.1038/s41593-018-0237-7
* Dugger BN and Dickson DW. Pathology of Neurodegenerative Diseases. Cold Spring Harb Perspect Biol 9:a028035 (2017) doi:10.1101/cshperspect.a028035
* Jellinger KA. Basic mechanisms of neurodegeneration: a critical update. J Cell Mol Med 14:457-87 (2010) doi:10.1111/j.1582-4934.2010.01010.x
* Jellinger KA. Recent advances in our understanding of neurodegeneration. J Neural Transm (Vienna) 116:1111-62 (2009) doi:10.1007/s00702-009-0240-y
* Van Bulck M et al. Novel Approaches for the Treatment of Alzheimer's and Parkinson's Disease. Int J Mol Sci 20:E719 (2019) doi:10.3390/ijms20030719
* Ross CA and Poirier MA. Protein aggregation and neurodegenerative disease. Nat Med 10 Suppl:S10-7 (2004) doi:10.1038/nm1066
* Soto C and Pritzkow S. Protein misfolding, aggregation, and conformational strains in neurodegenerative diseases. Nat Neurosci 21:1332-1340 (2018) doi:10.1038/s41593-018-0235-9
* Dantuma NP and Bott LC. The ubiquitin-proteasome system in neurodegenerative diseases: precipitating factor, yet part of the solution. Front Mol Neurosci 7:70 (2014) doi:10.3389/fnmol.2014.00070
* Zheng C et al. Failure of ubiquitin proteasome system: risk for neurodegenerative diseases. Neurodegener Dis 14:161-75 (2014) doi:10.1159/000367694
* Park H et al. Autophagy in Neurodegenerative Diseases: A Hunter for Aggregates. Int J Mol Sci 21:E3369 (2020) doi:10.3390/ijms21093369
* Malik BR et al. Autophagic and endo-lysosomal dysfunction in neurodegenerative disease. Mol Brain 12:100 (2019) doi:10.1186/s13041-019-0504-x
* Metaxakis A et al. Autophagy in Age-Associated Neurodegeneration. Cells 7:E37 (2018) doi:10.3390/cells7050037
* Vidal RL et al. Targeting autophagy in neurodegenerative diseases. Trends Pharmacol Sci 35:583-91 (2014) doi:10.1016/j.tips.2014.09.002
* Menzies FM et al. Autophagy and Neurodegeneration: Pathogenic Mechanisms and Therapeutic Opportunities. Neuron 93:1015-1034 (2017) doi:10.1016/j.neuron.2017.01.022
* Chu CT. Mechanisms of selective autophagy and mitophagy: Implications for neurodegenerative diseases. Neurobiol Dis 122:23-34 (2019) doi:10.1016/j.nbd.2018.07.015
* Kim I et al. Cell death and endoplasmic reticulum stress: disease relevance and therapeutic opportunities. Nat Rev Drug Discov 7:1013-30 (2008) doi:10.1038/nrd2755
* Doyle KM et al. Unfolded proteins and endoplasmic reticulum stress in neurodegenerative disorders. J Cell Mol Med 15:2025-39 (2011) doi:10.1111/j.1582-4934.2011.01374.x
* Halliday M et al. Fine-tuning PERK signaling for neuroprotection. J Neurochem 142:812-826 (2017) doi:10.1111/jnc.14112
* Rozpedek-Kaminska W et al. The PERK-Dependent Molecular Mechanisms as a Novel Therapeutic Target for Neurodegenerative Diseases. Int J Mol Sci 21:E2108 (2020) doi:10.3390/ijms21062108
* Hetz C and Mollereau B. Disturbance of endoplasmic reticulum proteostasis in neurodegenerative diseases. Nat Rev Neurosci 15:233-49 (2014) doi:10.1038/nrn3689
* Bezprozvanny I. Calcium signaling and neurodegenerative diseases. Trends Mol Med 15:89-100 (2009) doi:10.1016/j.molmed.2009.01.001
* Ureshino RP et al. The Interplay between Ca(2+) Signaling Pathways and Neurodegeneration. Int J Mol Sci 20:E6004 (2019) doi:10.3390/ijms20236004
* Golpich M et al. Mitochondrial Dysfunction and Biogenesis in Neurodegenerative diseases: Pathogenesis and Treatment. CNS Neurosci Ther 23:5-22 (2017) doi:10.1111/cns.12655
* Morfini GA et al. Axonal transport defects in neurodegenerative diseases. J Neurosci 29:12776-86 (2009) doi:10.1523/JNEUROSCI.3463-09.2009
* Gibbs KL et al. Regulation of Axonal Transport by Protein Kinases. Trends Biochem Sci 40:597-610 (2015) doi:10.1016/j.tibs.2015.08.003
* Millecamps S and Julien JP. Axonal transport deficits and neurodegenerative diseases. Nat Rev Neurosci 14:161-76 (2013) doi:10.1038/nrn3380
* Sleigh JN et al. Axonal transport and neurological disease. Nat Rev Neurol 15:691-703 (2019) doi:10.1038/s41582-019-0257-2
* Perlson E et al. Retrograde axonal transport: pathways to cell death? Trends Neurosci 33:335-44 (2010) doi:10.1016/j.tins.2010.03.006
* PubMed ids linked to this entry: 15272267, 19043451, 19230774, 19707851, 19828789, 20070435, 20434225, 21722302, 23361386, 24619348, 25132814, 25270767, 25413678, 26410600, 27873462, 28062563, 28279350, 28643372, 29734735, 30030024, 30250260, 30258237, 30743990, 31558780, 31783880, 31795242, 32204380, 32397599
